Caption: Proposed metabolic pathway of 4-fluoro-furanylfentanyl combining both the in vitro and in vivo studies.
Paper: Untargeted Metabolic Profiling of 4-Fluoro-Furanylfentanyl and Isobutyrylfentanyl in Mouse Hepatocytes and Urine by Means of LC-HRMS. Camilla Montesano, et al. Metabolites. 2021 Feb;11(2):97. PMC7916627, Figure 1
Pathway figure: Proposed metabolic pathway of 4-fluoro-furanylfentanyl combining both the in vitro and in vivo studies
